Pathway figure: Microglial activation on metabolism
Paper: Microglia and sexual differentiation of the developing brain: a focus on ontogeny and intrinsic factors. Evan A Bordt, et al. Glia. ;68(6):1085-1099. PMC7148120, F3
Possible Homo sapiens genes, matched automatically to the figure's text: IFNG, CX3CL1, CX3CR1

Caption: (A) Stimulation with the classic anti-inflammatory interleukin, IL-4, decreases glucose uptake and lactate production. IL-4 stimulated microglia also downregulate Nitric Oxide (NO) and TNF-ɑ production as glucose is preferentially metabolised through oxidative phosphorylation (OxPhos) to increase ATP production. (B) The microglial inflammatory response is stimulated in a number of ways, such as infection (classically simulated with LPS and/or IFNɣ) or naturally through aging. These stressors have been shown to increase levels of the glucose transporter GLUT1 and thereby increase glycolytic and pentose phosphate pathway (PPP) flux, resulting in increased NADPH and ribose 5-phosphate availability to favor nucleotide synthesis versus ATP production. This push towards glycolysis and PPP is coupled with a decrease in mitochondrial respiration (OxPhos) and increased mitochondrial fission, resulting in increased mitochondrial number, but decreased mitochondrial size. Reactive oxygen species (ROS) production through NOX2 and Nitric Oxide (NO) production are increased in a manner dependent on glucose uptake. Prolonged increases in NO can inhibit oxidative phosphorylation further. (C) Interestingly, the inflammatory response is also activated following High Fat Diet (HFD) in hypothalamic microglia only in males. HFD in males diminished CX3CR1 signaling and led to an enhanced inflammatory response, while in females CXCL1 protein was increased, but overall CXC3R1 signaling remained relatively unaffected, and no increased inflammation was observed.This figure is based on data presented in (; ; ; ; )
